Signed pathway graph from BioCarta. Organism: Homo sapiens.

- NPC activates or gives rise to (+) Ran/GTP/Exportin/MITR; Ran/GTP/Exportin/HDAC; Ran/GTP/Exportin/HDAC6; Ran/GTP/Exportin/HDAC4
- MDM2/SUMO1 is a complex of RANBP2, SUMO1, MDM2
- MDM2/SUMO1/SUMO1 is a complex of PIAS1, PIAS2, SUMO1, MDM2/SUMO1
- Ran/GTP/Exportin/HDAC is a complex of HDAC1, Ran/GTP/Exportin
- SUMO1/HDAC is a complex of RANBP2, SUMO1, Ran/GTP/Exportin/HDAC
- Ran/GTP/Exportin/HDAC4 is a complex of HDAC4, Ran/GTP/Exportin
- SUMO1/HDAC4 is a complex of RANBP2, SUMO1, Ran/GTP/Exportin/HDAC4
- Ran/GTP/Exportin/HDAC6 is a complex of HDAC6, Ran/GTP/Exportin
- SUMO1/HDAC6 is a complex of RANBP2, SUMO1, Ran/GTP/Exportin/HDAC6
- Ran/GTP/Exportin/MITR is a complex of HDAC9, Ran/GTP/Exportin
- SUMO1/MITR is a complex of RANBP2, SUMO1, Ran/GTP/Exportin/MITR
- Exportin is released or formed from Ran/GTP/Exportin
- Ran/GTP/Exportin is a complex of Ran/GTP/Exportin/MITR, Ran/GTP/Exportin/HDAC, Exportin, Ran/GTP, Ran/GTP/Exportin/HDAC4, SUMO1, Ran/GTP/Exportin/HDAC6
- Ran/GTP is a complex of Ran/GTP/Exportin

Genes (9): HDAC1, HDAC4, HDAC6, HDAC9, MDM2, PIAS1, PIAS2, RANBP2, SUMO1

Pathway: sumoylation by ranbp2 regulates transcriptional repression